Pathway: Secondary metabolite biosynthesis
Organism: Arthrinium phaeospermum (Gymnosporium phaeospermum)

Class: Secondary metabolite biosynthesis

Member: Highly reducing polyketide synthase apmlA, gene apmlA, UniProt P0CU84, EC 2.3.1.-
  Cofactors: pantetheine 4'-phosphate
  Function: Highly reducing polyketide synthase (HR-PKS); part of the gene cluster that mediates the biosynthesis of phaeospelide A, a fungal polyene macrolide with a 34-membered macrolactone ring and an all-trans conjugated hexaene structure (PubMed:31180682). The HR-PKS ApmlA uses acetyl-CoA and malonyl-CoA as its starter and extender units, respectively, and provides the large carbon framework in phaeospelide via 16 cycles of polyketide chain elongation, which is the largest number identified in fungal iterative PKSs thus far (PubMed:31180682). During round 1, the KR domain reduces beta-ketone to an L-oriented hydroxy group, while during later rounds, it provides hydroxy groups in the D-configuration (PubMed:31180682). The characteristic conjugated hexaene moiety is built during the later rounds (10-15), when the KR and DH domains are at work but ER is off (PubMed:31180682). Phylogenetic analysis of the DH domain suggests that a polyene formation is programmed in the DH domain (PubMed:31180682). Finally, the mature ACP-tethered carbon chain is transferred to the serine residue of the thiohydrolase apmlB, followed by intramolecular macrolactonization, generating phaeospelide A (PubMed:31180682). When one elongation cycle during rounds 7-9 is skipped, phaeospelide B is biosynthesized instead (PubMed:31180682).
  Evidence for the pathway: experimental (PMID:31180682)
